Category: Cannabis Dependence
Organism: Homo sapiens
Source: DisGeNet, disease

Members (18):
1. ABCB1, ADRA1A, AKT1, ANKK1, APOL2, CALM1, CALM2, CAMK2B, CNR1, DRD2, FAAH, FDFT1, GABRA2, GCC1, HCRT, NRG1, PENK, SCARB1